# secondary-alkyl amine:NADP+ oxidoreductase (deaminating)
KEGG reaction R13022

Equation
Secondary-alkyl amine + NADP+ + H2O <=> Ketone + NADPH + Ammonia + H+

Compounds
* H2O (C00001, H2O)
* NADPH (C00005, C21H30N7O17P3)
* NADP+ (C00006, C21H29N7O17P3)
* Ammonia (C00014, NH3)
* H+ (C00080, H)
* Ketone (C01450, COR2)
* Secondary-alkyl amine (C22522)

Enzymes
* secondary-alkyl amine dehydrogenase [NAD(P)+] (EC 1.4.1.28)

Comment
* NADH (see R13021)

Cross-references
* RHEA: 74182
